A compound

## Properties
Formula: C21H32N4O6
Exact mass: 436.2322
Mol weight: 436.502
Sequence: 0 D-Pro  1 Ala  2 D-Ala  3 Aeo  (Cyclization: 0-3)
Type: NRP
Organism: Cochliobolus carbonum (Bipolaris zeicola)
Gene: 0-3 hts1 [UP:Q01886]

The compound described above: HC-toxin
KEGG compound C15676

## Cross-references
CAS: 83209-65-8
PubChem: 47205002
ChEBI: 48028
NIKKAJI: J147.297F
